NRAS-PPP1CC-SHOC2 complex
Homo sapiens, CORUM

SHOC2 is as an essential scaffolding protein that engages both PP1C and RAS to dephosphorylate RAF N-terminal phosphoserine.

Functions: Ras protein signal transduction; regulation of MAPK cascade
Disease: Analyses show that fitness defects caused by SHOC2 inactivation in cancer cell lines are directly associated with the oncogenic activity of H/K/NRAS and are independent of MRAS.
Cell line: in vitro
Purification: molecular sieving; surface plasmon resonance
Reference: PMID 35768504

Subunits (3):
- NRAS (NRAS proto-oncogene, GTPase): GTPase NRas
- PPP1CC (protein phosphatase 1 catalytic subunit gamma): Serine/threonine-protein phosphatase PP1-gamma catalytic subunit
- SHOC2 (SHOC2 leucine rich repeat scaffold protein): Leucine-rich repeat protein SHOC-2
